Isopaque (JAN)
KEGG drug D06468

## Efficacy
* Diagnostic aid (ionic contrast medium)

## Cross-references
* PubChem: 47208124
